atrioventricular valve development enabled by pkd1a Drer
Organism: Danio rerio
Type: Gene Ontology causal activity model

Activities:
1. activity of pkd1a [genetic interaction, mutant phenotype: PMID 36639367]
   is causally upstream of or within atrioventricular valve development [genetic interaction, mutant phenotype: PMID 36639367]
2. activity of piezo1 [mutant phenotype: PMID 36639367]
   is causally upstream of or within atrioventricular valve development [mutant phenotype: PMID 36639367]
3. activity of piezo2a [genetic interaction, mutant phenotype: PMID 36639367]
   is causally upstream of or within atrioventricular valve development [genetic interaction, mutant phenotype: PMID 36639367]
4. activity of camk2g1 [mutant phenotype: PMID 36639367]
   is causally upstream of or within atrioventricular valve development [mutant phenotype: PMID 36639367]
5. activity of camk2g2 [mutant phenotype: PMID 36639367]
   is causally upstream of or within atrioventricular valve development [mutant phenotype: PMID 36639367]
6. activity of pkd2 [genetic interaction: PMID 36639367]
   is causally upstream of or within atrioventricular valve development [genetic interaction: PMID 36639367]
7. activity of ZDB-GENE-161129-1 [genetic interaction: PMID 36639367]
   is causally upstream of or within atrioventricular valve development [genetic interaction: PMID 36639367]

Gene products: ZDB-GENE-161129-1, camk2g1, camk2g2, piezo1, piezo2a, pkd1a, pkd2